Relations of Homo sapiens 8-oxo-GDP(3-) in HumanCyc, through Pathway Commons
Pathway Commons derived these pairs by rule from the database's reactions. Any PMIDs belong to those reactions, and may not test the pair.

8-oxo-GDP(3-) is used to produce 8-oxo-GMP(2-) [PMID 22556419].